(5R)-5-O-[alpha-D-glucosyl-(1->2)-beta-D-galactosyl]-5-hydroxy-L-lysyl-[collagen] (cpd42371) in ModelSEED biochemistry

Formed in:
- UDP-glucose + (5R)-5-O-(beta-D-galactosyl)-5-hydroxy-L-lysyl-[collagen] <=> UDP + H+ + (5R)-5-O-[alpha-D-glucosyl-(1->2)-beta-D-galactosyl]-5-hydroxy-L-lysyl-[collagen] (rxn48763)
Consumed in:
- H2O + (5R)-5-O-[alpha-D-glucosyl-(1->2)-beta-D-galactosyl]-5-hydroxy-L-lysyl-[collagen] <=> D-Glucose + (5R)-5-O-(beta-D-galactosyl)-5-hydroxy-L-lysyl-[collagen] (rxn48662)